Relations of Homo sapiens FOXC2 in Comparative Toxicogenomics Database, through Pathway Commons
Gene-to-gene relations here were derived automatically, often by joining two papers through a shared chemical. They need not mean that one gene acts on the other.

FOXC2 has its expression controlled by FOXC2-AS1 [PMID 33656867]; NOG [PMID 27188386]; TGFB1 [PMID 30165855].
FOXC2 is affected by 17beta-estradiol [PMID 30165855]; 2,3,7,8-tetrachlorodibenzodioxine [PMID 19933214, 21296121]; 2-palmitoylglycerol [PMID 37199045]; CHIR 99021 [PMID 31711903]; DDE [PMID 27589886]; Doxylamine succinate [PMID 31711903]; Lactic Acid [PMID 30851411]; N(alpha)-methyl-L-tryptophan [PMID 31054353]; abacavir [PMID 31711903]; aflatoxin B1 [PMID 27153756]; all-trans-retinoic acid [PMID 21934132, 31711903]; arsenite(3-) [PMID 23974009]; belinostat [PMID 26272509]; benzo[a]pyrene [PMID 27901495]; benzo[a]pyrene diol epoxide I [PMID 20382639]; cannabidiol [PMID 27918106]; dabigatran [PMID 31711903]; diallyl disulfide [PMID 36758788]; dorsomorphin [PMID 27188386]; doxorubicin [PMID 29803840]; ethylene glycol [PMID 31711903]; isotretinoin [PMID 31711903]; mercury dibromide [PMID 27188386]; methylmercury chloride [PMID 28001369]; nilotinib [PMID 31711903].
FOXC2 is affected by panobinostat [PMID 26272509, 27188386]; phenylmercury acetate [PMID 26272509, 27188386]; phenytoin [PMID 31711903]; sulforaphane [PMID 31838189]; thalidomide [PMID 31711903]; trichostatin A [PMID 26272509, 27188386]; valproic acid [PMID 19136453, 21427059, 23179753, 31711903].